Automatic matches of the figure's words to Homo sapiens gene names (unchecked): CDC42, MT-CO2, BAD

Caption: KEGG pathways “VEGF signaling pathway”, significantly associated with CD36 abundance. Color scale showing up- (red) and down-regulation (green) of affected proteins. Supplementary Figure S4 shows boxplots of different expressions of relevant genes (TSHR, PRKACA, INSR, ADCY6) of this pathway. Images are obtained from KEGG58–60
Paper: High CD36 expression in the tumor microenvironmental vasculature correlates with unfavorable overall survival in high grade serous ovarian cancer. Christina T. Grech, et al. Sci Rep. 2025;15(NA). PMC12130507, F5
Pathway figure: KEGG pathways “VEGF signaling pathway”, significantly associated with CD36 abundance
